Candidate Homo sapiens genes, from OCR of the figure and alias matching: SH3GL1

Caption: (A) DEGs of anthocyanin biosynthesis pathway genes in strawberry fruit compared with the diploid strawberry genome. 4CL 4-coumarate CoA ligase, F3′H flavonoid 3′-hydroxylase. (B) DEGs of anthocyanin biosynthesis pathway genes in strawberry fruit compared with the octoploid strawberry genome. Values followed by different letters in a column are significantly different at P ≤ 0.05 (lowercase) by using SPSS software. PAL (1: maker-Fvb7-1-augustus-gene-214.51, 2: maker-Fvb6-2-augustus-gene-174.36, 3: maker-Fvb6-4-augustus-gene-113.28, 4: maker-Fvb6-1-augustus-gene-255.38, 5: maker-Fvb7-1-augustus-gene-236.35, 6: maker-Fvb7-4-augustus-gene-83.24, 7: maker-Fvb7-2-augustus-gene-144.48, 8: maker-Fvb7-3-augustus-gene-86.41, 9: maker-Fvb7-2-augustus-gene-211.53), DFR (1: augustus_masked-Fvb2-1-processed-gene-255.5, 2: maker-Fvb2-1-augustus-gene-255.45, 3: maker-Fvb2-3-augustus-gene-33.39, 4: snap_masked-Fvb2-3-processed-gene-33.26, 5: maker-Fvb2-4-snap-gene-235.71, 6: maker-Fvb2-4-snap-gene-258.87, 7: maker-Fvb3-1-augustus-gene-188.21, 8: maker-Fvb3-2-augustus-gene-132.25, 9: maker-Fvb3-4-snap-gene-175.42).
Paper: Identification of candidate genes influencing anthocyanin biosynthesis during the development and ripening of red and white strawberry fruits via comparative transcriptome analysis. Fengli Zhao, et al. PeerJ. 2021;9:e10739. PMC7863778, Figure 3
Pathway figure: Identification of candidate genes influencing anthocyanin biosynthesis during the development and ripening of red and white strawberry fruits via comparative transcriptome analysis
